TGFB alteration in colorectal cancer (CRC) cells
Transforming Growth Factor-β Signaling Pathway in Colorectal Cancer and Its Tumor Microenvironment. Yoshiro Itatani, et al. Int J Mol Sci. 2019 Dec;20(23):5822. PMC6929101, F2

TGF-β alteration in colorectal cancer (CRC) cells.

Automatic matches of the figure's words to Homo sapiens gene names (unchecked): RHO, IFNG, CXCL1, CXCR2, VEGFA, VEGFC, CTNNB1
